arginine kinase (EC 2.7.3.3): catalytic mechanism

Arginine kinase and creatine kinase are members of the family of enzymes that catalyse the buffering of ATP in cells with fluctuating metabolic requirements.
Reference protein: Arginine kinase,  (P51541) of Limulus polyphemus (Atlantic horseshoe crab)
Reaction: ATP(4-) (CHEBI:30616) + L-argininium(1+) (CHEBI:32682) => N(omega)-phosphonato-L-arginine (CHEBI:58477) + ADP(3-) (CHEBI:456216) + hydron (CHEBI:15378)

Catalytic residues:
- Glu314 (Glu314 in PDB 1bg0 chain A, CATH 3.30.590.10): electrostatic stabiliser
- Arg126 (Arg126 in PDB 1bg0 chain A, CATH 3.30.590.10): electrostatic stabiliser, hydrogen bond donor
- Arg229 (Arg229 in PDB 1bg0 chain A, CATH 3.30.590.10): electrostatic stabiliser, hydrogen bond donor
- Cys271 (Cys271 in PDB 1bg0 chain A, CATH 3.30.590.10): electrostatic stabiliser, hydrogen bond acceptor, steric role
- Thr273 (Thr273 in PDB 1bg0 chain A, CATH 3.30.590.10): electrostatic stabiliser, hydrogen bond donor
- Arg309 (Arg309 in PDB 1bg0 chain A, CATH 3.30.590.10): electrostatic stabiliser, hydrogen bond donor
- Glu225 (Glu225 in PDB 1bg0 chain A, CATH 3.30.590.10): hydrogen bond acceptor, hydrogen bond donor, proton acceptor, proton donor
- Arg280 (Arg280 in PDB 1bg0 chain A, CATH 3.30.590.10): electrostatic stabiliser, hydrogen bond donor

Mechanism proposal 1 (rating 3 of 3): Glu225 acts as an acid/base catalyst. It is thought that the enzyme achieves much of its activity by bringing the substrates together and 'steering' their orbitals into the correct orientation for the reaction to proceed.
Step 1. Glu225 deprotonates the amine of the guanidino group, initiating a nucleophilic attack on the gamma-phosphate of ATP in a substitution reaction eliminating ADP.
Step 2. The beta-phosphate of ADP deprotonates water which deprotonates Glu225 in an inferred return step.
Chemical components: intermediate terminated, inferred reaction step, overall product formed, bimolecular nucleophilic substitution, native state of enzyme regenerated, proton relay, rate-determining step, overall reactant used, intermediate formation, proton transfer
References: Transition state structure of arginine kinase: Implications for catalysis of bimolecular reactions (PMID:9671698); The Putative Catalytic Bases Have, at Most, an Accessory Role in the Mechanism of Arginine Kinase (PMID:12732621); Refinement of the arginine kinase transition-state analogue complex at 1.2 A resolution: mechanistic insights. (PMID:12454458); The Active Site Cysteine of Arginine Kinase: Structural and Functional Analysis of Partially Active Mutants†,‡ (PMID:15236576); The role of Cys271 in conformational changes of arginine kinase (PMID:21507330); Crystal structures of arginine kinase in complex with ADP, nitrate, and various phosphagen analogs (PMID:22995310); Mutation of residue arginine 330 of arginine kinase results in the generation of the oxidized form more susceptible (PMID:23262386); Transition state stabilization by six arginines clustered in the active site of creatine kinase (PMID:16005271); Evolution of the arginine kinase gene family (PMID:20483252); T273 plays an important role in the activity and structural stability of arginine kinase (PMID:24157705); A conserved negatively charged cluster in the active site of creatine kinase is critical for enzymatic activity (PMID:10829032); Crystal structure of rabbit muscle creatine kinase1 (PMID:9849893)
